Pathway figure: YAP manipulates proliferation via PTEN/AKT/mTOR-mediated autophagy in lung adenocarcinomas
Paper: YAP manipulates proliferation via PTEN/AKT/mTOR-mediated autophagy in lung adenocarcinomas. Wei Xu, et al. Cancer Cell Int. 2021;21:30. PMC7791871, F7
Candidate Homo sapiens genes, from OCR of the figure and alias matching: MST1, SAV1, LATS1, LATS2, MTOR, PTEN

Caption: The relationship between YAP and PTEN/AKT/mTOR-mediated autophagy. When the Hippo pathway is revitalite, the activation of core Hippo pathway kinases (MST1/2, SAV1, MOB1A/B or LATS1/2) are ON, and YAP is phosphorylated and cytoplasmically retained by 14-3-3 for degradation. Above process enhancing autophagy by inhibiting AKT/mTOR pathway via elevating PTEN activation, the increase in autophagy further suppressing the non-small cell lung cancer cells proliferation. Once Hippo pathway is inactivated, YAP overexpression inhibits the activity of PTEN, which blocks the AKT/mTOR-mediated autophagy signaling pathway, promoting the proliferation of non-small cell lung cancer cells. Thus, Hippo pathway critical transcriptional coactivators YAP manipulates the proliferation of lung adenocarcinoma, which is regulated by PTEN/AKT/mTOR autophagic signaling
